Caption: Cellular stress responses important for mediating cell wall and cell membrane integrity. A global cellular regulator governing antifungal tolerance and resistance is the molecular chaperone, Hsp90. In C. albicans, Hsp90 is post-translationally regulated by the protein kinase complex CK2 as well as lysine deacetylases (KDACs). Key client proteins of Hsp90 important for mediating cell wall and cell membrane stress responses include the protein phosphatase calcineurin and several components of the PKC cell wall integrity pathway (Pkc1, Bck1, Mkk2, and Mkc1). Additional cellular factors important for mediating tolerance and resistance to the echinocandins include the transcription factor Cas5, the eukaryotic chaperonin containing TCP-1 (CCT) complex, and the protein kinase Yck2. Notably, many other cellular factors contribute to these cellular stress responses, with many more enigmatic regulators that remain to be identified. Perturbation of any of these signaling pathways in combination with the cell wall or cell membrane stress elicited by the echinocandins and azoles, respectively, culminates in fungal growth inhibition.
Paper: Antifungal Drug Resistance: Molecular Mechanisms in Candida albicans and Beyond. Yunjin Lee, et al. Chem Rev. ;121(6):3390-3411. PMC8519031, F3
Pathway figure: Antifungal Drug Resistance: Molecular Mechanisms in Candida albicans and Beyond
